Errfi1 mouse PMID:30773264
GO-CAM causal activity model. Organism: Mus musculus.
Gene products: Errfi1

Activities:
1. activity of Errfi1 [PMID 30773264]
   is causally upstream of or within gene expression [PMID 30773264]